L-lysine biosynthesis via DAP pathway in Escherichia coli (strain SE11)

Class: Amino-acid biosynthesis

Sub-pathway: (S)-tetrahydrodipicolinate from L-aspartate
Step 3 of 4: 4-hydroxy-tetrahydrodipicolinate synthase, gene dapA (ECSE_2762), UniProt B6I548, EC 4.3.3.7
  L-aspartate 4-semialdehyde + pyruvate = (2S,4S)-4-hydroxy-2,3,4,5-tetrahydrodipicolinate + H2O + H(+) [RHEA:34171]
  Location: Cytoplasm
  Evidence for the pathway: by sequence model
Step 4 of 4: 4-hydroxy-tetrahydrodipicolinate reductase, gene dapB (ECSE_0029), UniProt B6HYX9, EC 1.17.1.8
  (S)-2,3,4,5-tetrahydrodipicolinate + NAD(+) + H2O = (2S,4S)-4-hydroxy-2,3,4,5-tetrahydrodipicolinate + NADH + H(+) [RHEA:35323]
  (S)-2,3,4,5-tetrahydrodipicolinate + NADP(+) + H2O = (2S,4S)-4-hydroxy-2,3,4,5-tetrahydrodipicolinate + NADPH + H(+) [RHEA:35331]
  Location: Cytoplasm
  Evidence for the pathway: by sequence model

Sub-pathway: LL-2,6-diaminopimelate from (S)-tetrahydrodipicolinate (succinylase route)
Step 1 of 3: 2,3,4,5-tetrahydropyridine-2,6-dicarboxylate N-succinyltransferase, gene dapD (ECSE_0165), UniProt B6HZE0, EC 2.3.1.117
  (S)-2,3,4,5-tetrahydrodipicolinate + succinyl-CoA + H2O = (S)-2-succinylamino-6-oxoheptanedioate + CoA [RHEA:17325]
  Location: Cytoplasm
  Evidence for the pathway: by sequence model
Step 3 of 3: Succinyl-diaminopimelate desuccinylase, gene dapE (ECSE_2753), UniProt B6I539, EC 3.5.1.18
  N-succinyl-(2S,6S)-2,6-diaminopimelate + H2O = (2S,6S)-2,6-diaminopimelate + succinate [RHEA:22608]
  Cofactors: Zn(2+), Co(2+)
  Evidence for the pathway: by sequence model
